Drug: Tazemetostat hydrobromide (JAN/USAN)
KEGG drug D11485
Also called: Tazverik (TN)

Properties:
* Formula: C34H44N4O4. HBr
* Exact mass: 652.2624
* Mol weight: 653.65

Efficacy:
* Antineoplastic, Histone methyltransferase inhibitor

Diseases:
* Epithelioid sarcoma
* Follicular Lymphoma (EZH2 mutation positive)

Targets:
* EZH2* [HSA_VAR:2146v1]

Pathways of the targets:
* Lysine degradation (hsa00310)
* MicroRNAs in cancer (hsa05206)

Metabolism:
* Transporter: ABCB1

Interactions:
* Transporter inhibition: SLC47A1, SLC47A2

Class:
* Transporter substrate
* DG01665  ABCB1 substrate
* Transporter inhibitor
* DG02864  SLC47A1 inhibitor
* DG03110  SLC47A2 inhibitor

Classification:
* Anatomical Therapeutic Chemical (ATC) classification > L ANTINEOPLASTIC AND IMMUNOMODULATING AGENTS > L01 ANTINEOPLASTIC AGENTS > L01X OTHER ANTINEOPLASTIC AGENTS > L01XX Other antineoplastic agents > L01XX72 Tazemetostat
* USP drug classification > Antineoplastics > Molecular Target Inhibitors > EZH2 Inhibitors > Tazemetostat
* Therapeutic category of drugs in Japan > 4  Agents affecting cellular function > 42  Antineoplastics > 429  Miscellaneous > 4291  Other Antitumors
* Drug groups > Transporter substrate > DG01665  ABCB1 substrate > DG03020  Tazemetostat
* Drug groups > Transporter inhibitor > DG02864  SLC47A1 inhibitor > DG03020  Tazemetostat
* Drug groups > Transporter inhibitor > DG03110  SLC47A2 inhibitor > DG03020  Tazemetostat
* Target-based classification of drugs > Enzymes > Transferases (EC2) > Methyltransferases > EZH2* [HSA_VAR:2146v1]
* New drug approvals in the USA [br08319.html] > New molecular entities and new therapeutic biological products
* New drug approvals in Japan [br08318.html] > Drugs with new active ingredients
* New drug approvals in the USA, Europe and Japan [br08328.html] > Approval dates by FDA, EMA and PMDA
* Drug metabolizing enzymes and transporters [br08309.html] > Drug transporters
* Pharmacogenomic biomarkers [br08341.html] > Somatic variations in targeted cancer therapies

Comment:
* Treatment of epithelioid sarcoma
* Therapeutic category: 4291
* ATC code: L01XX72
* Chemical structure group: DG03020
* Product (DG03020): D11485<JP/US>

Cross-references:
* CAS: 1467052-75-0
* PubChem: 384585461
